Organism: Ostreococcus tauri (Marine green alga)

Member: Elongation factor Ts, mitochondrial, gene EFTS (Ot02g04990), UniProt Q016E7
  Location: Mitochondrion matrix
  Function: Associates with the EF-Tu.GDP complex and induces the exchange of GDP to GTP. It remains bound to the aminoacyl-tRNA.EF-Tu.GTP complex up to the GTP hydrolysis stage on the ribosome. Participates in mitochondrial translation.
  Evidence for the pathway: by similarity

Pathway: polypeptide chain elongation (protein biosynthesis) in Ostreococcus tauri (Marine green alga).
